Ntsr1 (MGI:MGI:97386)
Organism: Mus musculus
Type: Gene Ontology causal activity model

Annotated activities:
- Ntsr1 acts causally upstream of or within adult locomotory behavior [PMID 15353215]
- Ntsr1 has neuropeptide receptor activity [PMID 8075503]